Compound: 4-Hydroxystyrene
KEGG compound C05627
Also called: 4-Vinylphenol

[Properties]
* Formula: C8H8O
* Exact mass: 120.0575
* Mol weight: 120.15

[Reactions]
* 4-Coumarate <=> 4-Hydroxystyrene + CO2 (R02952, EC 4.1.1.102)
* 4-Hydroxystyrene + Oxygen <=> 4-Hydroxybenzaldehyde + Formaldehyde (R13380, EC 1.13.11.94)

[Pathways]
* Phenylpropanoid biosynthesis (map00940)
* Biosynthesis of secondary metabolites (map01110)

[Cross-references]
* CAS: 2628-17-3
* PubChem: 7942
* ChEBI: 1883
* PDB-CCD: 4VP[PDBj]
* NIKKAJI: J38.247G
